SynGO synapse annotation of Nedd8
GO-CAM causal activity model. Organism: Rattus norvegicus.
Rationale: Figure 3: NEDD8 is abundantly expressed in the nucleus of 16 DIV hippocampal neurons whereas weaker staining was observed at synapses (partial co-localization with HOMER1).. Experimental description: M&M: "Rat cortices and hippocampi were dissected from embryonic day 18 rats (Sprague Dawley). Cells were plated in a density of 30.000 cells per 18 mm coverslip, grown in 1 ml of neurobasal medium (NB, Gibco) supplemented with B27 medium." antibody: NEDD8 (Proteintech, catalog #16777-1-AP)
Gene products: Nedd8

Annotated activities:
1. activity of Nedd8 [cell-based assay, confocal microscopy, immunodetection assay: PMID 32726795]
   occurs in: postsynapse (part of hippocampal formation) [PMID 32726795]